Hierarchy: Enzymes (part 31 of 31)
KEGG BRITE hierarchy ko01000

[6. Ligases]
      K02435 gatC, GATC; aspartyl-tRNA(Asn)/glutamyl-tRNA(Gln) amidotransferase subunit C [EC:6.3.5.6 6.3.5.7]
      K03330 gatE; glutamyl-tRNA(Gln) amidotransferase subunit E [EC:6.3.5.7]
      K03865 GTF1; glutamyl-tRNA(Gln) amidotransferase subunit F [EC:6.3.5.7]
      K09482 gatD; glutamyl-tRNA(Gln) amidotransferase subunit D [EC:6.3.5.7]
    6.3.5.9 hydrogenobyrinic acid a,c-diamide synthase (glutamine-hydrolysing)
      K02224 cobB-cbiA; cobyrinic acid a,c-diamide synthase [EC:6.3.5.9 6.3.5.11]
    6.3.5.10 adenosylcobyric acid synthase (glutamine-hydrolysing)
      K02232 cobQ, cbiP; adenosylcobyric acid synthase [EC:6.3.5.10]
    6.3.5.11 cobyrinate a,c-diamide synthase
      K02224 cobB-cbiA; cobyrinic acid a,c-diamide synthase [EC:6.3.5.9 6.3.5.11]
    6.3.5.12 Ni-sirohydrochlorin a,c-diamide synthase
      K22012 cfbB; Ni-sirohydrochlorin a,c-diamide synthase [EC:6.3.5.12]
    6.3.5.13 lipid II isoglutaminyl synthase (glutamine-hydrolysing)
      K07009 gatD; lipid II isoglutaminyl synthase (glutamine-hydrolysing) [EC:6.3.5.13]
      K23393 murT; lipid II isoglutaminyl synthase (glutamine-hydrolysing) [EC:6.3.5.13]
6.4 Forming carbon-carbon bonds
  6.4.1 Ligases that form carbon-carbon bonds (only sub-subclass identified to date)
    6.4.1.1 pyruvate carboxylase
      K01958 PC, pyc; pyruvate carboxylase [EC:6.4.1.1]
      K01959 pycA; pyruvate carboxylase subunit A [EC:6.4.1.1]
      K01960 pycB; pyruvate carboxylase subunit B [EC:6.4.1.1]
    6.4.1.2 acetyl-CoA carboxylase
      K01946 ACACB; acetyl-CoA carboxylase / biotin carboxylase 2 [EC:6.4.1.2 6.3.4.14 2.1.3.15]
      K01961 accC; acetyl-CoA carboxylase, biotin carboxylase subunit [EC:6.4.1.2 6.3.4.14]
      K01962 accA; acetyl-CoA carboxylase carboxyl transferase subunit alpha [EC:6.4.1.2 2.1.3.15]
      K01963 accD; acetyl-CoA carboxylase carboxyl transferase subunit beta [EC:6.4.1.2 2.1.3.15]
      K01964 K01964; acetyl-CoA/propionyl-CoA carboxylase [EC:6.4.1.2 6.4.1.3]
      K11262 ACACA; acetyl-CoA carboxylase / biotin carboxylase 1 [EC:6.4.1.2 6.3.4.14 2.1.3.15]
      K11263 bccA, pccA, accA3; acetyl-CoA/propionyl-CoA/long-chain acyl-CoA carboxylase, biotin carboxylase, biotin carboxyl carrier protein [EC:6.4.1.2 6.4.1.3 6.4.1.- 6.3.4.14]
      K15036 K15036; acetyl-CoA/propionyl-CoA carboxylase [EC:6.4.1.2 6.4.1.3 2.1.3.15]
      K18472 accD6; acetyl-CoA/propionyl-CoA carboxylase carboxyl transferase subunit [EC:6.4.1.2 6.4.1.3 2.1.3.15]
      K18603 K18603; acetyl-CoA/propionyl-CoA carboxylase [EC:6.4.1.2 6.4.1.3]
      K18604 K18604; acetyl-CoA/propionyl-CoA carboxylase [EC:6.4.1.2 6.4.1.3 2.1.3.15]
      K19312 pccB; acetyl-CoA/propionyl-CoA carboxylase carboxyl transferase subunit [EC:6.4.1.2 6.4.1.3 2.1.3.15]
      K22568 pccX; acetyl-CoA/propionyl-CoA carboxylase, PccX subunit [EC:6.4.1.2 6.4.1.3]
    6.4.1.3 propionyl-CoA carboxylase
      K01964 K01964; acetyl-CoA/propionyl-CoA carboxylase [EC:6.4.1.2 6.4.1.3]
      K01965 PCCA, pccA; propionyl-CoA carboxylase alpha subunit [EC:6.4.1.3]
      K01966 PCCB, pccB; propionyl-CoA carboxylase beta subunit [EC:6.4.1.3 2.1.3.15]
      K11263 bccA, pccA, accA3; acetyl-CoA/propionyl-CoA/long-chain acyl-CoA carboxylase, biotin carboxylase, biotin carboxyl carrier protein [EC:6.4.1.2 6.4.1.3 6.4.1.- 6.3.4.14]
      K15036 K15036; acetyl-CoA/propionyl-CoA carboxylase [EC:6.4.1.2 6.4.1.3 2.1.3.15]
      K15052 K15052; propionyl-CoA carboxylase [EC:6.4.1.3 2.1.3.15]
      K18472 accD6; acetyl-CoA/propionyl-CoA carboxylase carboxyl transferase subunit [EC:6.4.1.2 6.4.1.3 2.1.3.15]
      K18603 K18603; acetyl-CoA/propionyl-CoA carboxylase [EC:6.4.1.2 6.4.1.3]
      K18604 K18604; acetyl-CoA/propionyl-CoA carboxylase [EC:6.4.1.2 6.4.1.3 2.1.3.15]
      K19312 pccB; acetyl-CoA/propionyl-CoA carboxylase carboxyl transferase subunit [EC:6.4.1.2 6.4.1.3 2.1.3.15]
      K22568 pccX; acetyl-CoA/propionyl-CoA carboxylase, PccX subunit [EC:6.4.1.2 6.4.1.3]
      K27094 accD5; propionyl-CoA/long-chain acyl-CoA carboxylase carboxyl transferase subunit [EC:6.4.1.3 6.4.1.- 2.1.3.15]
    6.4.1.4 methylcrotonoyl-CoA carboxylase
      K01968 MCCC1, accA1; 3-methylcrotonyl-CoA carboxylase alpha subunit [EC:6.4.1.4]
      K01969 MCCC2, accD1; 3-methylcrotonyl-CoA carboxylase beta subunit [EC:6.4.1.4]
    6.4.1.5 geranoyl-CoA carboxylase
      K13777 atuF; geranyl-CoA carboxylase alpha subunit [EC:6.4.1.5]
      K13778 atuC; geranyl-CoA carboxylase beta subunit [EC:6.4.1.5]
    6.4.1.6 acetone carboxylase
      K10854 acxB; acetone carboxylase, alpha subunit [EC:6.4.1.6]
      K10855 acxA; acetone carboxylase, beta subunit [EC:6.4.1.6]
      K10856 acxC; acetone carboxylase, gamma subunit [EC:6.4.1.6]
    6.4.1.7 2-oxoglutarate carboxylase
      K20140 cfiA; 2-oxoglutarate carboxylase large subunit [EC:6.4.1.7]
      K20141 cfiB; 2-oxoglutarate carboxylase small subunit [EC:6.4.1.7]
    6.4.1.8 acetophenone carboxylase
      K10701 apc; acetophenone carboxylase [EC:6.4.1.8]
    6.4.1.9 coenzyme F430 synthetase
      K21612 cfbE; coenzyme F430 synthetase [EC:6.4.1.9]
    6.4.1.10 atromentin synthase
      K28347 atrA, greA, invA1_2_5; atromentin synthase [EC:6.4.1.10]
    6.4.1.11 polyporic acid synthase
      K28353 corA, hapA1_2, ppaA1; polyporic acid synthase [EC:6.4.1.11]
    6.4.1.12 didemethylasterriquinone D synthase
      K28345 tdiA; didemethylasterriquinone D synthase [EC:6.4.1.12]
6.5 Forming phosphoric-ester bonds
  6.5.1 Ligases that form phosphoric-ester bonds (only sub-subclass identified to date)
    6.5.1.1 DNA ligase (ATP)
      K01971 ligD; bifunctional non-homologous end joining protein LigD [EC:6.5.1.1]
      K10747 LIG1; DNA ligase 1 [EC:6.5.1.1 6.5.1.6 6.5.1.7]
      K10776 LIG3; DNA ligase 3 [EC:6.5.1.1]
      K10777 LIG4, DNL4; DNA ligase 4 [EC:6.5.1.1]
      K18951 gp30; Straboviridae DNA ligase [EC:6.5.1.1]
      K26425 NP419L; Asfivirus DNA ligase [EC:6.5.1.1]
      K26441 lig; DNA ligase [EC:6.5.1.1]
      K26530 A50R; Poxviridae DNA ligase [EC:6.5.1.1]
    6.5.1.2 DNA ligase (NAD+)
      K01972 E6.5.1.2, ligA, ligB; DNA ligase (NAD+) [EC:6.5.1.2]
    6.5.1.3 RNA ligase (ATP)
      K01973 REL1_2; RNA-editing ligase [EC:6.5.1.3]
      K14679 TRL1; tRNA ligase [EC:6.5.1.3]
      K18961 rnlA; Straboviridae RNA ligase 1 [EC:6.5.1.3]
      K18962 rnlB; Straboviridae RNA ligase 2 [EC:6.5.1.3]
      K26449 PNK/PNL; Alphabaculovirus putative polynucleotide kinase / polynucleotide phosphatase / RNA ligase [EC:2.7.1.78 3.1.3.32 6.5.1.3]
    6.5.1.4 RNA 3'-terminal-phosphate cyclase (ATP)
      K01974 RTCA, rtcA; RNA 3'-terminal phosphate cyclase (ATP) [EC:6.5.1.4]
    6.5.1.5 RNA 3'-terminal-phosphate cyclase (GTP)
      K18105 rtcA; RNA 3'-terminal phosphate cyclase (GTP) [EC:6.5.1.5]
    6.5.1.6 DNA ligase (ATP or NAD+)
      K10747 LIG1; DNA ligase 1 [EC:6.5.1.1 6.5.1.6 6.5.1.7]
    6.5.1.7 DNA ligase (ATP, ADP or GTP)
      K10747 LIG1; DNA ligase 1 [EC:6.5.1.1 6.5.1.6 6.5.1.7]
    6.5.1.8 3'-phosphate/5'-hydroxy nucleic acid ligase
      K14415 RTCB, rtcB; tRNA-splicing ligase RtcB (3'-phosphate/5'-hydroxy nucleic acid ligase) [EC:6.5.1.8]
    6.5.1.9 cyclic 2,3-diphosphoglycerate synthase
      K05716 CPGS; cyclic 2,3-diphosphoglycerate synthase [EC:6.5.1.9]
6.6 Forming nitrogen-metal bonds
  6.6.1 Forming coordination complexes
    6.6.1.1 magnesium chelatase
      K03403 chlH, bchH; magnesium chelatase subunit H [EC:6.6.1.1]
      K03404 chlD, bchD; magnesium chelatase subunit D [EC:6.6.1.1]
      K03405 chlI, bchI; magnesium chelatase subunit I [EC:6.6.1.1]
    6.6.1.2 cobaltochelatase
      K02230 cobN; cobaltochelatase CobN [EC:6.6.1.2]
      K09882 cobS; cobaltochelatase CobS [EC:6.6.1.2]
      K09883 cobT; cobaltochelatase CobT [EC:6.6.1.2]
6.7 Forming nitrogen-nitrogen bonds
  6.7.1 Forming diazo bonds
    6.7.1.1 3-amino-2-hydroxy-4-methoxybenzoate diazotase
      K25598 creM; 3-amino-2-hydroxy-4-methoxybenzoate diazotase [EC:6.7.1.1]
    6.7.1.2 3-aminoavenalumate diazotase
      K27292 avaA6; 3-aminoavenalumate diazotase [EC:6.7.1.2]

[7. Translocases]
7.1 Catalysing the translocation of protons
  7.1.1 Linked to oxidoreductase reactions
    7.1.1.1 proton-translocating NAD(P)+ transhydrogenase
      K00323 NNT; proton-translocating NAD(P)+ transhydrogenase [EC:7.1.1.1]
      K00324 pntA; proton-translocating NAD(P)+ transhydrogenase subunit alpha [EC:7.1.1.1]
      K00325 pntB; proton-translocating NAD(P)+ transhydrogenase subunit beta [EC:7.1.1.1]
    7.1.1.2 NADH:ubiquinone reductase (H+-translocating)
      K00330 nuoA; NADH-quinone oxidoreductase subunit A [EC:7.1.1.2]
      K00331 nuoB; NADH-quinone oxidoreductase subunit B [EC:7.1.1.2]
      K00332 nuoC; NADH-quinone oxidoreductase subunit C [EC:7.1.1.2]
      K00333 nuoD; NADH-quinone oxidoreductase subunit D [EC:7.1.1.2]
      K00334 nuoE; NADH-quinone oxidoreductase subunit E [EC:7.1.1.2]
      K00335 nuoF; NADH-quinone oxidoreductase subunit F [EC:7.1.1.2]
      K00336 nuoG; NADH-quinone oxidoreductase subunit G [EC:7.1.1.2]
      K00337 nuoH; NADH-quinone oxidoreductase subunit H [EC:7.1.1.2]
      K00338 nuoI; NADH-quinone oxidoreductase subunit I [EC:7.1.1.2]
      K00339 nuoJ; NADH-quinone oxidoreductase subunit J [EC:7.1.1.2]
      K00340 nuoK; NADH-quinone oxidoreductase subunit K [EC:7.1.1.2]
      K00341 nuoL; NADH-quinone oxidoreductase subunit L [EC:7.1.1.2]
      K00342 nuoM; NADH-quinone oxidoreductase subunit M [EC:7.1.1.2]
      K00343 nuoN; NADH-quinone oxidoreductase subunit N [EC:7.1.1.2]
      K03878 ND1; NADH-ubiquinone oxidoreductase chain 1 [EC:7.1.1.2]
      K03879 ND2; NADH-ubiquinone oxidoreductase chain 2 [EC:7.1.1.2]
      K03880 ND3; NADH-ubiquinone oxidoreductase chain 3 [EC:7.1.1.2]
      K03881 ND4; NADH-ubiquinone oxidoreductase chain 4 [EC:7.1.1.2]
      K03882 ND4L; NADH-ubiquinone oxidoreductase chain 4L [EC:7.1.1.2]
      K03883 ND5; NADH-ubiquinone oxidoreductase chain 5 [EC:7.1.1.2]
      K03884 ND6; NADH-ubiquinone oxidoreductase chain 6 [EC:7.1.1.2]
      K03934 NDUFS1; NADH dehydrogenase (ubiquinone) Fe-S protein 1 [EC:7.1.1.2]
      K03935 NDUFS2; NADH dehydrogenase (ubiquinone) Fe-S protein 2 [EC:7.1.1.2]
      K03936 NDUFS3; NADH dehydrogenase (ubiquinone) Fe-S protein 3 [EC:7.1.1.2]
      K03940 NDUFS7; NADH dehydrogenase (ubiquinone) Fe-S protein 7 [EC:7.1.1.2]
      K03941 NDUFS8; NADH dehydrogenase (ubiquinone) Fe-S protein 8 [EC:7.1.1.2]
      K03942 NDUFV1; NADH dehydrogenase (ubiquinone) flavoprotein 1 [EC:7.1.1.2]
      K03943 NDUFV2; NADH dehydrogenase (ubiquinone) flavoprotein 2 [EC:7.1.1.2]
      K05572 ndhA; NAD(P)H-quinone oxidoreductase subunit 1 [EC:7.1.1.2]
      K05573 ndhB; NAD(P)H-quinone oxidoreductase subunit 2 [EC:7.1.1.2]
      K05574 ndhC; NAD(P)H-quinone oxidoreductase subunit 3 [EC:7.1.1.2]
      K05575 ndhD; NAD(P)H-quinone oxidoreductase subunit 4 [EC:7.1.1.2]
      K05576 ndhE; NAD(P)H-quinone oxidoreductase subunit 4L [EC:7.1.1.2]
      K05577 ndhF; NAD(P)H-quinone oxidoreductase subunit 5 [EC:7.1.1.2]
      K05578 ndhG; NAD(P)H-quinone oxidoreductase subunit 6 [EC:7.1.1.2]
      K05579 ndhH; NAD(P)H-quinone oxidoreductase subunit H [EC:7.1.1.2]
      K05580 ndhI; NAD(P)H-quinone oxidoreductase subunit I [EC:7.1.1.2]
      K05581 ndhJ; NAD(P)H-quinone oxidoreductase subunit J [EC:7.1.1.2]
      K05582 ndhK; NAD(P)H-quinone oxidoreductase subunit K [EC:7.1.1.2]
      K05583 ndhL; NAD(P)H-quinone oxidoreductase subunit L [EC:7.1.1.2]
      K05584 ndhM; NAD(P)H-quinone oxidoreductase subunit M [EC:7.1.1.2]
      K05585 ndhN; NAD(P)H-quinone oxidoreductase subunit N [EC:7.1.1.2]
      K05586 hoxE; bidirectional [NiFe] hydrogenase diaphorase subunit [EC:7.1.1.2]
      K05587 hoxF; bidirectional [NiFe] hydrogenase diaphorase subunit [EC:7.1.1.2]
      K05588 hoxU; bidirectional [NiFe] hydrogenase diaphorase subunit [EC:7.1.1.2]
      K13378 nuoCD; NADH-quinone oxidoreductase subunit C/D [EC:7.1.1.2]
      K13380 nuoBCD; NADH-quinone oxidoreductase subunit B/C/D [EC:7.1.1.2]
      K15863 nuoLM; NADH-quinone oxidoreductase subunit L/M [EC:7.1.1.2]
    7.1.1.3 ubiquinol oxidase (H+-transporting)
      K02297 cyoA; cytochrome o ubiquinol oxidase subunit II [EC:7.1.1.3]
      K02298 cyoB; cytochrome o ubiquinol oxidase subunit I [EC:7.1.1.3]
    7.1.1.4 caldariellaquinol oxidase (H+-transporting)
      K24009 soxB; cytochrome aa3-type oxidase subunit I [EC:7.1.1.4]
      K24010 soxA; cytochrome aa3-type oxidase subunit II [EC:7.1.1.4]
      K24011 soxM; cytochrome aa3-type oxidase subunit I/III [EC:7.1.1.4]
    7.1.1.5 menaquinol oxidase (H+-transporting)
      K02826 qoxA; cytochrome aa3-600 menaquinol oxidase subunit II [EC:7.1.1.5]
      K02827 qoxB; cytochrome aa3-600 menaquinol oxidase subunit I [EC:7.1.1.5]
      K02828 qoxC; cytochrome aa3-600 menaquinol oxidase subunit III [EC:7.1.1.5]
      K02829 qoxD; cytochrome aa3-600 menaquinol oxidase subunit IV [EC:7.1.1.5]
    7.1.1.6 plastoquinol---plastocyanin reductase
      K02636 petC; cytochrome b6-f complex iron-sulfur subunit [EC:7.1.1.6]
    7.1.1.7 quinol oxidase (electrogenic, proton-motive force generating)
      K00424 cydX; cytochrome bd-I ubiquinol oxidase subunit X [EC:7.1.1.7]
      K00425 cydA; cytochrome bd ubiquinol oxidase subunit I [EC:7.1.1.7]
      K00426 cydB; cytochrome bd ubiquinol oxidase subunit II [EC:7.1.1.7]
      K22501 appX; cytochrome bd-II ubiquinol oxidase subunit AppX [EC:7.1.1.7]
    7.1.1.8 quinol---cytochrome-c reductase
      K00411 UQCRFS1, RIP1, petA; ubiquinol-cytochrome c reductase iron-sulfur subunit [EC:7.1.1.8]
      K03886 qcrA; quinol---cytochrome c reductase iron-sulfur subunit, bacillus type [EC:7.1.1.8]
      K03887 qcrB; quinol---cytochrome c reductase cytochrome b subunit, bacillus type [EC:7.1.1.8]
      K03888 qcrC; quinol---cytochrome c reductase cytochrome c subunit, bacillus type [EC:7.1.1.8]
      K03889 qcrC; quinol---cytochrome-c reductase cytochrome c subunit [EC:7.1.1.8]
      K03890 qcrA; quinol---cytochrome c reductase iron-sulfur subunit [EC:7.1.1.8]
      K03891 qcrB; quinol---cytochrome-c reductase cytochrome b subunit [EC:7.1.1.8]
    7.1.1.9 cytochrome-c oxidase
      K00404 ccoN; cytochrome c oxidase cbb3-type subunit I [EC:7.1.1.9]
      K02256 COX1; cytochrome c oxidase subunit 1 [EC:7.1.1.9]
      K02274 coxA, ctaD; cytochrome c oxidase subunit I [EC:7.1.1.9]
      K02275 coxB, ctaC; cytochrome c oxidase subunit II [EC:7.1.1.9]
      K02276 coxC, ctaE; cytochrome c oxidase subunit III [EC:7.1.1.9]
      K02277 coxD, ctaF; cytochrome c oxidase subunit IV [EC:7.1.1.9]
      K15408 coxAC; cytochrome c oxidase subunit I+III [EC:7.1.1.9]
      K15862 ccoNO; cytochrome c oxidase cbb3-type subunit I/II [EC:7.1.1.9]
      K27109 ctaF; cytochrome c oxidase subunit IV [EC:7.1.1.9]
    7.1.1.10 ferredoxin---quinone oxidoreductase (H+-translocating)
    7.1.1.11 ferredoxin---NAD+ oxidoreductase (H+-transporting)
      K03614 rnfD; H+/Na+-translocating ferredoxin:NAD+ oxidoreductase subunit D [EC:7.1.1.11 7.2.1.2]
      K03615 rnfC; H+/Na+-translocating ferredoxin:NAD+ oxidoreductase subunit C [EC:7.1.1.11 7.2.1.2]
      K03616 rnfB; H+/Na+-translocating ferredoxin:NAD+ oxidoreductase subunit B [EC:7.1.1.11 7.2.1.2]
    7.1.1.12 succinate dehydrogenase (electrogenic, proton-motive force generating)
      K00233 frdA, fdrA; succinate dehydrogenase flavoprotein subunit [EC:1.3.5.1 7.1.1.12]
      K25995 frdB, fdrB; succinate dehydrogenase iron-sulfur subunit [EC:1.3.5.1 7.1.1.12]
  7.1.2 Linked to the hydrolysis of a nucleoside triphosphate
    7.1.2.1 P-type H+-exporting transporter
      K01535 PMA1, PMA2; H+-transporting ATPase [EC:7.1.2.1]
    7.1.2.2 H+-transporting two-sector ATPase
      K02111 ATPF1A, atpA; F-type H+/Na+-transporting ATPase subunit alpha [EC:7.1.2.2 7.2.2.1]
      K02112 ATPF1B, atpD; F-type H+/Na+-transporting ATPase subunit beta [EC:7.1.2.2 7.2.2.1]
      K02117 ATPVA, ntpA, atpA; V/A-type H+/Na+-transporting ATPase subunit A [EC:7.1.2.2 7.2.2.1]
      K02133 ATPeF1B, ATP5B, ATP2; F-type H+-transporting ATPase subunit beta [EC:7.1.2.2]
      K02145 ATPeV1A, ATP6A; V-type H+-transporting ATPase subunit A [EC:7.1.2.2]
  7.1.3 Linked to the hydrolysis of diphosphate
    7.1.3.1 H+-exporting diphosphatase
      K23025 AVP; H+-translocating diphosphatase [EC:7.1.3.1]
7.2 Catalysing the translocation of inorganic cations
  7.2.1 Linked to oxidoreductase reactions
    7.2.1.1 NADH:ubiquinone reductase (Na+-transporting)
      K00346 nqrA; Na+-transporting NADH:ubiquinone oxidoreductase subunit A [EC:7.2.1.1]
      K00347 nqrB; Na+-transporting NADH:ubiquinone oxidoreductase subunit B [EC:7.2.1.1]
      K00348 nqrC; Na+-transporting NADH:ubiquinone oxidoreductase subunit C [EC:7.2.1.1]
      K00349 nqrD; Na+-transporting NADH:ubiquinone oxidoreductase subunit D [EC:7.2.1.1]
      K00350 nqrE; Na+-transporting NADH:ubiquinone oxidoreductase subunit E [EC:7.2.1.1]
      K00351 nqrF; Na+-transporting NADH:ubiquinone oxidoreductase subunit F [EC:7.2.1.1]
    7.2.1.2 ferredoxin---NAD+ oxidoreductase (Na+-transporting)
      K03614 rnfD; H+/Na+-translocating ferredoxin:NAD+ oxidoreductase subunit D [EC:7.1.1.11 7.2.1.2]
      K03615 rnfC; H+/Na+-translocating ferredoxin:NAD+ oxidoreductase subunit C [EC:7.1.1.11 7.2.1.2]
      K03616 rnfB; H+/Na+-translocating ferredoxin:NAD+ oxidoreductase subunit B [EC:7.1.1.11 7.2.1.2]
    7.2.1.3 ascorbate ferrireductase (transmembrane)
      K08360 CYB561; transmembrane ascorbate-dependent reductase [EC:7.2.1.3]
      K08370 CYBRD1, Dcytb; plasma membrane ascorbate-dependent reductase [EC:7.2.1.3]
      K08371 CYB561D2; transmembrane reductase [EC:7.2.1.3]
      K16295 CYB561A3, CYBASC3; lysosomal membrane ascorbate-dependent ferrireductase [EC:7.2.1.3]
    7.2.1.4 tetrahydromethanopterin S-methyltransferase
      K00577 mtrA; tetrahydromethanopterin S-methyltransferase subunit A [EC:7.2.1.4]
      K00578 mtrB; tetrahydromethanopterin S-methyltransferase subunit B [EC:7.2.1.4]
      K00579 mtrC; tetrahydromethanopterin S-methyltransferase subunit C [EC:7.2.1.4]
      K00580 mtrD; tetrahydromethanopterin S-methyltransferase subunit D [EC:7.2.1.4]
      K00581 mtrE; tetrahydromethanopterin S-methyltransferase subunit E [EC:7.2.1.4]
      K00582 mtrF; tetrahydromethanopterin S-methyltransferase subunit F [EC:7.2.1.4]
      K00583 mtrG; tetrahydromethanopterin S-methyltransferase subunit G [EC:7.2.1.4]
      K00584 mtrH; tetrahydromethanopterin S-methyltransferase subunit H [EC:7.2.1.4]
  7.2.2 Linked to the hydrolysis of a nucleoside triphosphate
    7.2.2.1 Na+-transporting two-sector ATPase
      K02111 ATPF1A, atpA; F-type H+/Na+-transporting ATPase subunit alpha [EC:7.1.2.2 7.2.2.1]
      K02112 ATPF1B, atpD; F-type H+/Na+-transporting ATPase subunit beta [EC:7.1.2.2 7.2.2.1]
      K02117 ATPVA, ntpA, atpA; V/A-type H+/Na+-transporting ATPase subunit A [EC:7.1.2.2 7.2.2.1]
    7.2.2.2 ABC-type Cd2+ transporter
    7.2.2.3 P-type Na+ transporter
      K01536 ENA; P-type Na+/K+ transporter [EC:7.2.2.3 7.2.2.-]
    7.2.2.4 ABC-type Na+ transporter
      K09697 natA; sodium transport system ATP-binding protein [EC:7.2.2.4]
    7.2.2.5 ABC-type Mn2+ transporter
      K10830 psaB, scaC, sloA; manganese/zinc transport system ATP-binding protein [EC:7.2.2.5]
      K11603 mntA; manganese transport system ATP-binding protein [EC:7.2.2.5]
      K11710 troB, mntB, znuC; manganese/zinc/iron transport system ATP- binding protein [EC:7.2.2.5]
      K19973 mntA; manganese transport system ATP-binding protein [EC:7.2.2.5]
    7.2.2.6 P-type K+ transporter
      K01547 kdpB; potassium-transporting ATPase ATP-binding subunit [EC:7.2.2.6]
    7.2.2.7 ABC-type Fe3+ transporter
      K02010 afuC, fbpC; iron(III) transport system ATP-binding protein [EC:7.2.2.7]
    7.2.2.8 P-type Cu+ transporter
      K12956 ctpV; copper-transporting P-type ATPase V [EC:7.2.2.8]
      K17686 copA, ctpA, ATP7; P-type Cu+ transporter [EC:7.2.2.8]
    7.2.2.9 P-type Cu2+ transporter
      K01533 copB; P-type Cu2+ transporter [EC:7.2.2.9]
    7.2.2.10 P-type Ca2+ transporter
      K01537 ATP2C; P-type Ca2+ transporter type 2C [EC:7.2.2.10]
      K05850 ATP2B; P-type Ca2+ transporter type 2B [EC:7.2.2.10]
      K05853 ATP2A; P-type Ca2+ transporter type 2A [EC:7.2.2.10]
    7.2.2.11 ABC-type Ni2+ transporter
      K10824 nikE, cntF; nickel transport system ATP-binding protein [EC:7.2.2.11]
      K15587 nikD, cntD; nickel transport system ATP-binding protein [EC:7.2.2.11]
      K25106 nikW; nickel transport system ATP-binding protein [EC:7.2.2.11]
      K25107 nikV; nickel transport system ATP-binding protein [EC:7.2.2.11]
    7.2.2.12 P-type Zn2+ transporter
      K01534 zntA; Zn2+/Cd2+-exporting ATPase [EC:7.2.2.12 7.2.2.21]
    7.2.2.13 Na+/K+-exchanging ATPase
      K01539 ATP1A; sodium/potassium-transporting ATPase subunit alpha [EC:7.2.2.13]
    7.2.2.14 P-type Mg2+ transporter
      K01531 mgtA, mgtB; P-type Mg2+ transporter [EC:7.2.2.14]
    7.2.2.15 P-type Ag+ transporter
      K23254 silP; P-type Ag+ transporter [EC:7.2.2.15]
    7.2.2.16 ABC-type ferric hydroxamate transporter
      K10829 fhuC; ferric hydroxamate transport system ATP-binding protein [EC:7.2.2.16]
      K25290 fhuA, ftsA, siuA; ferric hydroxamate/heme transport system ATP-binding protein [EC:7.2.2.16]
    7.2.2.17 ABC-type ferric enterobactin transporter
      K23188 fepC, fagC, cchE, desF; iron-siderophore transport system ATP-binding protein [EC:7.2.2.17 7.2.2.-]
    7.2.2.18 ABC-type ferric citrate transporter
      K23184 fecE; ferric citrate transport system ATP-binding protein [EC:7.2.2.18]
    7.2.2.19 H+/K+-exchanging ATPase
      K01542 ATP4A; H+/K+-exchanging ATPase subunit alpha [EC:7.2.2.19]
      K01543 ATP4B; H+/K+-exchanging ATPase subunit beta [EC:7.2.2.19]
      K01544 ATP12A; non-gastric H+/K+-exchanging ATPase [EC:7.2.2.19]
    7.2.2.20 ABC-type Zn2+ transporter
      K09817 znuC; zinc transport system ATP-binding protein [EC:7.2.2.20]
    7.2.2.21 Cd2+-exporting ATPase
      K01532 PCA1, CAD2; Cd2+-exporting ATPase [EC:7.2.2.21]
      K01534 zntA; Zn2+/Cd2+-exporting ATPase [EC:7.2.2.12 7.2.2.21]
    7.2.2.22 P-type Mn2+ transporter
      K12950 ctpC; manganese-transporting P-type ATPase C [EC:7.2.2.22]
  7.2.3
    7.2.3.1 Na+-exporting diphosphatase
      K15987 hppA; K(+)-stimulated pyrophosphate-energized sodium pump [EC:7.2.3.1]
  7.2.4 Linked to decarboxylation
    7.2.4.1 carboxybiotin decarboxylase
      K20509 madB, oadB, gcdB, mmdB; carboxybiotin decarboxylase [EC:7.2.4.1]
    7.2.4.2 oxaloacetate decarboxylase (Na+ extruding)
      K01571 oadA; oxaloacetate decarboxylase (Na+ extruding) subunit alpha [EC:7.2.4.2]
    7.2.4.3 (S)-methylmalonyl-CoA decarboxylase (sodium-transporting)
      K01604 mmdA; methylmalonyl-CoA decarboxylase subunit alpha [EC:7.2.4.3]
    7.2.4.4 biotin-dependent malonate decarboxylase
    7.2.4.5 glutaconyl-CoA decarboxylase
      K01615 gcdA; glutaconyl-CoA decarboxylase subunit alpha [EC:7.2.4.5]
7.3 Catalysing the translocation of inorganic anions and their chelates
  7.3.2 Linked to the hydrolysis of a nucleoside triphosphate
    7.3.2.1 ABC-type phosphate transporter
      K02036 pstB; phosphate transport system ATP-binding protein [EC:7.3.2.1]
    7.3.2.2 ABC-type phosphonate transporter
      K02041 phnC; phosphonate transport system ATP-binding protein [EC:7.3.2.2]
    7.3.2.3 ABC-type sulfate transporter
      K02045 cysA; sulfate/thiosulfate transport system ATP-binding protein [EC:7.3.2.3]
    7.3.2.4 ABC-type nitrate transporter
      K15578 nrtC, nasD; nitrate/nitrite transport system ATP-binding protein [EC:7.3.2.4]
    7.3.2.5 ABC-type molybdate transporter
      K02017 modC; molybdate transport system ATP-binding protein [EC:7.3.2.5]
      K15497 wtpC; molybdate/tungstate transport system ATP-binding protein [EC:7.3.2.5 7.3.2.6]
    7.3.2.6 ABC-type tungstate transporter
      K06857 tupC, vupC; tungstate transport system ATP-binding protein [EC:7.3.2.6]
      K15497 wtpC; molybdate/tungstate transport system ATP-binding protein [EC:7.3.2.5 7.3.2.6]
    7.3.2.7 arsenite-transporting ATPase
      K01551 arsA, ASNA1, GET3; arsenite/tail-anchored protein-transporting ATPase [EC:7.3.2.7 7.3.-.-]
7.4 Catalysing the translocation of amino acids and peptides
  7.4.2 Linked to the hydrolysis of a nucleoside triphosphate
    7.4.2.1 ABC-type polar-amino-acid transporter
      K02028 ABC.PA.A; polar amino acid transport system ATP-binding protein [EC:7.4.2.1]
      K09972 aapP, bztD; general L-amino acid transport system ATP-binding protein [EC:7.4.2.1]
      K10000 artP; arginine transport system ATP-binding protein [EC:7.4.2.1]
      K10004 gltL, aatP; glutamate/aspartate transport system ATP-binding protein [EC:7.4.2.1]
      K10008 gluA; glutamate transport system ATP-binding protein [EC:7.4.2.1]
      K10010 tcyC, tcyN; L-cystine transport system ATP-binding protein [EC:7.4.2.1]
      K10017 hisP; histidine transport system ATP-binding protein [EC:7.4.2.1]
      K10021 occP, nocP; octopine/nopaline transport system ATP-binding protein [EC:7.4.2.1]
      K10025 aotP; arginine/ornithine transport system ATP-binding protein [EC:7.4.2.1]
      K10038 glnQ; glutamine transport system ATP-binding protein [EC:7.4.2.1]
      K10041 peb1C, glnQ; aspartate/glutamate/glutamine transport system ATP-binding protein [EC:7.4.2.1]
      K16960 tcyN; L-cystine transport system ATP-binding protein [EC:7.4.2.1]
      K17063 bgtA; arginine/lysine/histidine/glutamine transport system ATP-binding protein [EC:7.4.2.1]
      K23058 K23058; putative lysine/arginine/ornithine/histidine/octopine transport system ATP-binding protein [EC:7.4.2.1]
      K23060 artR, artM; arginine/lysine/histidine transport system ATP-binding protein [EC:7.4.2.1]
      K23064 lhpO; hydroxyproline transport system ATP-binding protein [EC:7.4.2.1]
    7.4.2.2 ABC-type nonpolar-amino-acid transporter
      K10822 E7.4.2.2; nonpolar-amino-acid-transporting ATPase [EC:7.4.2.2]
    7.4.2.3 mitochondrial protein-transporting ATPase
    7.4.2.4 chloroplast protein-transporting ATPase
    7.4.2.5 bacterial ABC-type protein transporter
    7.4.2.6 ABC-type oligopeptide transporter
    7.4.2.7 ABC-type alpha-factor-pheromone transporter
    7.4.2.8 protein-secreting ATPase
      K02283 cpaF, tadA; pilus assembly protein CpaF [EC:7.4.2.8]
      K02412 fliI; flagellum-specific ATP synthase [EC:7.4.2.8]
      K02454 gspE; general secretion pathway protein E [EC:7.4.2.8]
      K03070 secA; preprotein translocase subunit SecA [EC:7.4.2.8]
      K03196 virB11, lvhB11; type IV secretion system protein VirB11 [EC:7.4.2.8]
      K03199 virB4, lvhB4; type IV secretion system protein VirB4 [EC:7.4.2.8]
      K03205 virD4, lvhD4; type IV secretion system protein VirD4 [EC:7.4.2.8]
      K03224 yscN, sctN, hrcN, ssaN; ATP synthase in type III secretion protein N [EC:7.4.2.8]
      K12080 ptlC; type IV secretion system protein PtlC [EC:7.4.2.8]
      K12083 ptlH; type IV secretion system protein PtlH [EC:7.4.2.8]
      K12108 cag23; cag pathogenicity island protein 23 [EC:7.4.2.8]
      K20527 trbB; type IV secretion system protein TrbB [EC:7.4.2.8]
      K20530 trbE; type IV secretion system protein TrbE [EC:7.4.2.8]
      K22506 spaL; type III secretion system ATPase [EC:7.4.2.8]
    7.4.2.9 ABC-type dipeptide transporter
    7.4.2.10 ABC-type glutathione transporter
    7.4.2.11 ABC-type methionine transporter
    7.4.2.12 ABC-type cystine transporter
    7.4.2.13 ABC-type tyrosine transporter
    7.4.2.14 ABC-type antigen peptide transporter
      K05653 ABCB2, TAP1; ATP-binding cassette, subfamily B (MDR/TAP), member 2 [EC:7.4.2.14]
      K05654 ABCB3, TAP2; ATP-binding cassette, subfamily B (MDR/TAP), member 3 [EC:7.4.2.14]
7.5 Catalysing the translocation of carbohydrates and their derivatives
  7.5.2 Linked to the hydrolysis of a nucleoside triphosphate
    7.5.2.1 ABC-type maltose transporter
    7.5.2.2 ABC-type oligosaccharide transporter
    7.5.2.3 ABC-type beta-glucan transporter
      K24819 ndvA; ATP-binding cassette, subfamily B, beta-glucan exporter [EC:7.5.2.3]
    7.5.2.4 ABC-type teichoic-acid transporter
      K09693 tagH; teichoic acid transport system ATP-binding protein [EC:7.5.2.4]
    7.5.2.5 ABC-type lipopolysaccharide transporter
      K06861 lptB; lipopolysaccharide export system ATP-binding protein [EC:7.5.2.5]
    7.5.2.6 ABC-type lipid A-core oligosaccharide transporter
      K11085 msbA; ATP-binding cassette, subfamily B, bacterial MsbA [EC:7.5.2.6]
    7.5.2.7 ABC-type D-ribose transporter
      K10441 rbsA; ribose transport system ATP-binding protein [EC:7.5.2.7]
    7.5.2.8 ABC-type D-allose transporter
      K10551 alsA; D-allose transport system ATP-binding protein [EC:7.5.2.8]
    7.5.2.9 ABC-type D-galactofuranose transporter
      K10820 ytfR; galactofuranose transport system ATP-binding protein [EC:7.5.2.9]
    7.5.2.10 ABC-type D-xylose transporter
      K10545 xylG; D-xylose transport system ATP-binding protein [EC:7.5.2.10]
    7.5.2.11 ABC-type D-galactose transporter
      K10542 mglA; methyl-galactoside transport system ATP-binding protein [EC:7.5.2.11]
      K24712 K24712; D-galactose transport system ATP-binding protein [EC:7.5.2.11]
    7.5.2.12 ABC-type L-arabinose transporter
      K10539 araG; L-arabinose transport system ATP-binding protein [EC:7.5.2.12]
    7.5.2.13 ABC-type D-xylose/L-arabinose transporter
    7.5.2.14 ABC-type homopolymeric O-antigen exporter
      K09691 wzt, rfbB; homopolymeric O-antigen transport system ATP-binding protein [EC:7.5.2.14]
7.6 Catalysing the translocation of other compounds
  7.6.2 Linked to the hydrolysis of a nucleoside triphosphate
    7.6.2.1 P-type phospholipid transporter
      K01530 E7.6.2.1; phospholipid-translocating ATPase [EC:7.6.2.1]
      K14802 DRS2, ATP8A; phospholipid-transporting ATPase [EC:7.6.2.1]
      K26679 ATP9A; phospholipid-transporting ATPase IIA [EC:7.6.2.1]
      K26934 ATP11; phospholipid-transporting ATPase [EC:7.6.2.1]
    7.6.2.2 ABC-type xenobiotic transporter
      K05658 ABCB1, CD243; ATP-binding cassette, subfamily B (MDR/TAP), member 1 [EC:7.6.2.2]
      K05659 ABCB4; ATP-binding cassette, subfamily B (MDR/TAP), member 4 [EC:7.6.2.2]
      K18104 abcA, bmrA; ATP-binding cassette, subfamily B, bacterial AbcA/BmrA [EC:7.6.2.2]
    7.6.2.3 ABC-type glutathione-S-conjugate transporter
      K05665 ABCC1; ATP-binding cassette, subfamily C (CFTR/MRP), member 1 [EC:7.6.2.3]
    7.6.2.4 ABC-type fatty-acyl-CoA transporter
      K05675 ABCD1, ALD; ATP-binding cassette, subfamily D (ALD), member 1 [EC:7.6.2.4]
      K05676 ABCD2, ALDL1; ATP-binding cassette, subfamily D (ALD), member 2 [EC:7.6.2.4]
      K05677 ABCD3, PMP70; ATP-binding cassette, subfamily D (ALD), member 3 [EC:7.6.2.4]
      K15628 PXA; ATP-binding cassette, subfamily D (ALD), peroxisomal long-chain fatty acid import protein [EC:7.6.2.4]
      K25819 ABCD1, PXA1; ATP-binding cassette, subfamily D (ALD), peroxisomal ABC transporter [EC:7.6.2.4]
    7.6.2.5 ABC-type heme transporter
      K02193 ccmA; heme exporter protein A [EC:7.6.2.5]
      K10834 hmuV, phuV, bhuV, hemV; heme transport system ATP-binding protein [EC:7.6.2.5]
      K25115 htsC; heme transport system ATP-binding protein [EC:7.6.2.5]
    7.6.2.6 ABC-type guanine transporter
    7.6.2.7 ABC-type taurine transporter
      K10831 tauB; taurine transport system ATP-binding protein [EC:7.6.2.7]
    7.6.2.8 ABC-type vitamin B12 transporter
      K05678 ABCD4, PXMP1L; ATP-binding cassette, subfamily D (ALD), member 4 [EC:7.6.2.8]
      K06074 btuD; vitamin B12 transport system ATP-binding protein [EC:7.6.2.8]
      K25028 btuD; cobalamin transport system ATP-binding protein [EC:7.6.2.8]
    7.6.2.9 ABC-type quaternary amine transporter
      K02000 proV; glycine betaine/proline transport system ATP-binding protein [EC:7.6.2.9]
      K05847 opuA; osmoprotectant transport system ATP-binding protein [EC:7.6.2.9]
    7.6.2.10 ABC-type glycerol 3-phosphate transporter
      K05816 ugpC; sn-glycerol 3-phosphate transport system ATP-binding protein [EC:7.6.2.10]
    7.6.2.11 ABC-type polyamine transporter
      K11072 potA; spermidine/putrescine transport system ATP-binding protein [EC:7.6.2.11]
    7.6.2.12 ABC-type capsular-polysaccharide transporter
      K09689 kpsT; capsular polysaccharide transport system ATP-binding protein [EC:7.6.2.12]
      K22923 vexC; Vi polysaccharide transport system ATP-binding protein [EC:7.6.2.12]
    7.6.2.13 ABC-type autoinducer-2 transporter
    7.6.2.14 ABC-type aliphatic sulfonate transporter
      K15555 ssuB; sulfonate transport system ATP-binding protein [EC:7.6.2.14]
    7.6.2.15 ABC-type thiamine transporter
      K02062 thiQ; thiamine transport system ATP-binding protein [EC:7.6.2.15]
    7.6.2.16 ABC-type putrescine transporter
      K11076 potG, spuF; putrescine transport system ATP-binding protein [EC:7.6.2.16]
      C number data are obtained from ExplorEnz
